Citronellals (cpd26733) in ModelSEED biochemistry

formula C10H18O, charge 0, mass 154.0; SMILES CC(C)=CCCC(C)CC=O; InChIKey NEHNMFOYXAPHSD-UHFFFAOYSA-N

Synonyms: 2,3-dihydrocitral; 3,7-dimethyl-6-octen-1-al; 3,7-dimethyl-6-octenal; beta-citronellal; citronellal

MetaCyc Citronellals

Formed in:
- Acceptor + Citronellols <=> Citronellals + Donor-H2 (rxn22226, EC 1.1.99.-)
Consumed in:
- H2O + Acceptor + Citronellals <=> H+ + Citronellates + Donor-H2 (rxn22227, EC 1.1.-.-)